Pathway: lipopolysaccharide biosynthesis
Organism: Geobacter sulfurreducens (strain ATCC 51573 / DSM 12127 / PCA)

Class: Bacterial outer membrane biogenesis

Member: 2-dehydro-3-deoxyphosphooctonate aldolase, gene kdsA (GSU1894), UniProt P61655, EC 2.5.1.55
  D-arabinose 5-phosphate + phosphoenolpyruvate + H2O = 3-deoxy-alpha-D-manno-2-octulosonate-8-phosphate + phosphate [RHEA:14053]
  Location: Cytoplasm
  Evidence for the pathway: by sequence model
Member: 3-deoxy-manno-octulosonate cytidylyltransferase, gene kdsB (GSU1896), UniProt Q74BY2, EC 2.7.7.38
  3-deoxy-alpha-D-manno-oct-2-ulosonate + CTP = CMP-3-deoxy-beta-D-manno-octulosonate + diphosphate [RHEA:23448]
  Location: Cytoplasm
  Evidence for the pathway: by sequence model
